# PadR family transcriptional regulator, regulatory protein AphA
KEGG ortholog K10917
Symbol: aphA

Pathways:
- Quorum sensing (map02024)
- Biofilm formation - Vibrio cholerae (map05111)

Functional classification:
- KEGG Orthology (KO) > Brite Hierarchies > Protein families: genetic information processing > Transcription factors
- Transcription factors > Prokaryotic type > Helix-turn-helix > PadR family

Cross-references:
- COG: COG1695

References:
- Skorupski K and Taylor RK. A new level in the Vibrio cholerae ToxR virulence cascade: AphA is required for transcriptional activation of the tcpPH operon. Mol Microbiol 31:763-71 (1999) doi:10.1046/j.1365-2958.1999.01215.x
- Rutherford ST et al. AphA and LuxR/HapR reciprocally control quorum sensing in vibrios. Genes Dev 25:397-408 (2011) doi:10.1101/gad.2015011
